Organism: Homo sapiens

Regulation collected from pathway and interaction resources:
1. Binding partners, no direction known: MCU [HINT, IntAct; PMID 21685886, 23101630, 23178883, 26387864, 32494073, 32762847, 32862359]; [this gene product] [HINT, Lit-BM-17; PMID 24514027, 32148862]; MICU2 [BioGRID, HINT, IntAct; PMID 30638448, 26387864, 32148862, 32494073, 32667285, 32762847, 32790952, 32862359, 33961781]

Intercellular roles and location: intracellular, transmembrane

Target: MICU1
Identifier: Q9BPX6
Protein name: Calcium uptake protein 1, mitochondrial